ZBED4: innate immunity interactions
Curated in InnateDB. Organism: Homo sapiens.

ZBED4 interacts with RELA (physical association; ZBED4 dna). chromatin immunoprecipitation assays, epithelial cell, cervical cancer cell line, PMID 14527995